Organism: Corynebacterium glutamicum ATCC 13032
Source: Abasy Atlas

Activated targets (3):
- cg0053, IRON-siderophore uptake system ATP-bindin: weak evidence
- cg0052: weak evidence
- cg0054, iron-chelator utilization protein: weak evidence

Regulon: cg0051 regulon
